# Benzalkonium chloride (JP18/NF/INN)
KEGG drug D00857
Also called: Zephiran chloride (TN)

Properties
* Formula: C9H13NR. Cl

Efficacy
* Disinfectant, Pharmaceutic aid (preservative)

Classification
* Anatomical Therapeutic Chemical (ATC) classification > D DERMATOLOGICALS > D08 ANTISEPTICS AND DISINFECTANTS > D08A ANTISEPTICS AND DISINFECTANTS > D08AJ Quaternary ammonium compounds > D08AJ01 Benzalkonium
* Anatomical Therapeutic Chemical (ATC) classification > D DERMATOLOGICALS > D09 MEDICATED DRESSINGS > D09A MEDICATED DRESSINGS > D09AA Medicated dressings with antiinfectives > D09AA11 Benzalkonium
* Anatomical Therapeutic Chemical (ATC) classification > R RESPIRATORY SYSTEM > R02 THROAT PREPARATIONS > R02A THROAT PREPARATIONS > R02AA Antiseptics > R02AA16 Benzalkonium
* Therapeutic category of drugs in Japan > 2  Agents affecting individual organs > 26  Epidermides > 261  Antimicrobial agents > 2616  Medical soaps
* Therapeutic category of drugs in Japan > 2  Agents affecting individual organs > 26  Epidermides > 261  Antimicrobial agents > 2619  Others
* Therapeutic category of drugs in Japan > 7  Agents not mainly for therapeutic purpose > 73  Public health agents > 732  Germicides and disinfectants > 7324  Invert soaps
* Classification of Japanese OTC drugs > Agents for integumentary system > 54 Disinfectants (incl. special bandages)
* Classification of Japanese OTC drugs > Agents for sanitation > 81 Disinfectants
* Risk category of Japanese OTC drugs > Third-class OTC drugs > Inorganic and organic chemicals > Benzalkonium chloride
* Drugs listed in the Japanese Pharmacopoeia > Chemicals

Comment
* Quaternary ammonium compound
* R: C8H17 or C18H37
* Same as: C08037
* Therapeutic category: 2616 2619 7324
* ATC code: D08AJ01 D09AA11 R02AA16
* Product: D00857<JP>
* Product (mixture): D04425<JP>

Cross-references
* CAS: 8001-54-5
* PubChem: 7847922
* NIKKAJI: J628I
